EC 3.4.24.80: membrane-type matrix metalloproteinase-1 (BRENDA) (part 6 of 11)
Reaction: endopeptidase activity. Activates progelatinase A by cleavage of the propeptide at Asn37-/-Leu. Other bonds hydrolysed include Gly35-/-Ile in the propeptide of collagenase 3, and Asn341-/-Phe, Asp441-/-Leu and Gln354-/-Thr in the aggrecan interglobular domain

Function (continued):
- physiological function (membrane type 1-matrix metalloproteinase (MT1-MMP or MMP-14) is involved in the degradation of extracellular matrix and tumor invasion. MT1-MMP is involved in the mediation of pericellular proteolysis of extracellular matrix components, essential for the physiological remodeling processes such as tissue repair, development, and morphogenesis. MT1-MMP is overexpressed in many cancer types and increases tumor cell growth, invasion, and metastasis by degrading extracellular matrix components and making paths through surrounding tissues); Homo sapiens [Decaneto 2015]
- physiological function (membrane type-1 MMP (MT1-MMP) is elevated during thoracic aortic aneurysm (TAA) development in mouse models, and plays an important role in the activation of MMP-2 and the release of matrix bound TGF-beta. Enzyme MT1-MMP is subject to protein kinase C (PKC)-mediated regulation via reversible phosphorylation, which alters intracellular trafficking and activity with TAA. MT1-MMP abundance increases in aortas from both TAA groups. Active MMP-2 is increased only in large TAAs. Abundance of phosphorylated MT1-MMP and activated-PKC-delta is enhanced in small versus large TAAs. Phosphorylation of MT1-MMP mediates its activity through directing cellular localization, shifting its role from MMP-2 activation to intracellular signaling); Mus musculus [Ikonomidis 2017]
- physiological function (membrane type-1 matrix metalloproteinase (MT1-MMP) plays a pivotal role in cellular growth and migration by activating proMMP-2 into active MMP2. MT1-MMP inhibits the tetherin activity of Bst-2 (bone marrow stromal cell antigen 2), a type II membrane protein, by interacting with Bst-2, not via downregulation of Bst-2. The cytoplasmic domains of both Bst-2 and MT1-MMP play critical roles within this interaction. Bst-2 inhibits MT1-MMP activity through their interaction resulting in a decrease of proMMP2 activation); Homo sapiens [Fan 2016]
- physiological function (membrane-type 1 matrix metalloproteinase 1 is a potent modulator of the pericellular microenvironment and regulates cellular functions in physiological and pathological settings in mammals. MT1-MMP mediates its biological effects through cleavage of specific substrate proteins. Cleavage of collagen by MT1-MMP regulates cell growth and invasion in a collagen-rich environment); Homo sapiens [Niiya 2009]
- physiological function (metalloproteinase MMP14 (MT1-MMP) drives epithelial cell invasion by remodeling the extracellular matrix and triggering associated signaling cascades. It plays a role in mammary gland development. Transcriptome profiling reveals a key role for MMP14 and MMP15 in regulating mammary gland adipocyte differentiation. MMP14 promotes the generation of white fat depots crucial for energy storage. MMP14-dependent regulation of branching morphogenesis, overview. MMP14 can activate MMP2 in vivo, a proteinase thought to mediate MMP14 function and to compensate partially for Mmp14 deficiency. Early mammary gland branching proceeds independently of MMP14, MMP14-independent epithelial cell sorting, proliferation, senescence and extracellular matrix organization, overview); Mus musculus [Feinberg 2016]
- physiological function (overexpression of MT1-MMP induces epithelial-to-mesenchymal transition and results in the acquisition of cancer stem cell-like properties in SCC-9 cells. Upon up-regulation of the enzyme, the cells undergo EMT, in which they presented a fibroblast-like phenotype and have a decreased expression of epithelial markers (E-cadherin, cytokeratin18 and beta-catenin) and an increased expression of mesenchymal markers (vimentin and fibronectin)); Homo sapiens [Yang 2013]
- physiological function (oxidative stress and prostate cancer progression are elicited by membrane-type 1 matrix metalloproteinase); Homo sapiens [Nguyen 2011]
- physiological function (podosomes mediate migration of dendritic cells through tissues by means of myosin-II-dependent protrusion coupled to MMP-14-dependent degradation and endocytosis. Degradation, protrusion and endocytosis in this system are dependent on the matrix metalloproteinase MMP-14); Mus musculus [Gawden-Bone 2010]
- physiological function (tetraspanins are attracting attention as binding proteins of MT1-MMP, which regulate subcellular localization and compartmentalization of MT1-MMP and consequent MT1-MMP activities. MT1-MMP plays an essential role in angiogenesis, CD151 may contribute to endothelial homeostasis through the regulation of MT1-MMP. CD9, CD81, and TSPAN12 also associate with cell surface molecules including integrins. Tetraspanin-regulated cell surface localization of MT1-MMP increases the local concentration for focal proteolysis within the pericellular environment and leads to efficient extracellular matrix degradation and MMP-2 activation); Homo sapiens [Sato 2010]
- physiological function (the cell-surface collagen degradation by MT1-MMP involves DDR2-mediated collagen signaling); Homo sapiens [Majkowska 2017]
- physiological function (the enzyme is critical to monocyte migration); Homo sapiens [Sathyamoorthy 2015]
- physiological function (the enzyme promotes Notch1 activation in melanoma cells); Homo sapiens [Ma 2014]
- physiological function (the enzyme promotes cancer cell invasion. The MT-LOOP-dependent enzyme localization to the cell adhesion complex promotes cellular invasion (the MT-LOOP is a region in the catalytic domain of MT1-MMP (163PYAYIREG170))); Homo sapiens [Woskowicz 2013]
- physiological function (the enzyme promotes tumor progression by circumventing the collagen-induced up-regulation of the pro-apoptotic tumor suppressor BIK. The enzyme contributes to the inactivation of the DDR1-BIK signalling axis through the cleavage of collagen fibres and/or the alteration of DDR1 receptor signalling unit, without triggering a drastic remodelling of the transcriptome of MCF-7 cells); Homo sapiens [Assent 2015]
- physiological function (the processing of heparin-binding epidermal growth factor by MT1-MMP converts the substrate into a heparin-independent growth factor with enhanced mitogenic activity, and thereby, expression of both proteins costimulates tumor cell growth in vitro and in vivo); Mus musculus, Homo sapiens [Koshikawa 2010]

Expression:
- MCF-7 cells are transfected with human CCN5 using a polyclonal anti-VTSP antibody detected only full length CCN5. CCN5 cleavage occurs upon coexpression of MMP14 with CCN5 in the MCF-7 cells resulting in the loss of the VTSP epitope in the medium. Cleavage of full-length CCN5 in the CHO-K1-conditioned medium upon addition of recombinant MMP14 or MMP2; Homo sapiens [Butler 2017]
- down-regulated (cyclosporine A inhibits expression of membrane-type I MMP in gingiva); Homo sapiens [Chiu 2009]
- down-regulated (cyclosporine A inhibits expression of membrane-type I MMP, but not of TIMP-2, in gingiva. Transcription of MMP-2 is unaffected, but translation is inhibited); Rattus norvegicus [Chiu 2009]
- down-regulated (endothelin-1 (ET-1) downregulates matrix metalloproteinase 14 expression in human first trimester trophoblasts via endothelin receptor type B (ETRB). ET-1 downregulates MMP14 mRNA and protein levels. TNF-alpha enhances ET-1-mediated MMP14 downregulation in primary trophoblasts); Homo sapiens [Majali-Martinez 2017]
- up-regulated (MMP-8 is upregulated after stroke in brain in the infarcted tissue compared to healthy control areas, overview); Homo sapiens [Cuadrado 2009]
- up-regulated (Snail increases the expression of membrane type 1-matrix metalloproteinase through activation of ERK-MAPK signaling); Homo sapiens [Shields 2011]
- up-regulated (collagen upregulates both MT1-MMP gene and functions in various cell types); Homo sapiens [Majkowska 2017]
- up-regulated (in patients with tuberculosis, induced sputum enzyme mRNA levels are increased 5.1fold compared with matched controls. Mycobacterium tuberculosis infection of primary human monocytes increases enzyme surface expression 31.7fold and gene expression 24.5fold); Homo sapiens [Sathyamoorthy 2015]
- up-regulated (interleukin-6 enhances matrix metalloproteinase-14 expression through activator protein-1, AP-1, and via the induced RAF-mitogen-activated protein kinase kinase-extracellular signal-regulated kinase 1/2-activator protein-1 pathway, overview); Homo sapiens [Feng 2010]
- up-regulated (the enzyme is induced by collagen-gel culture or con-canavalin A treatment); Homo sapiens [Domoto 2012]

Localisation:
- MMP14 encodes a membrane-bound metalloprotease that requires removal of an N-terminal pro-domain sequence for its activation and presentation at the cell surface. In vitro modelling for assessing MMP14 processing and subcellular localization; Homo sapiens, Danio rerio [de Vos 2018]
- expression analysis of MT1-MMP in cell culture; Rattus norvegicus [Schram 2008]
- quantitative assessment of MT1-MMP cell surface-associated proteolytic activity compared to soluble activity. MT1-MMP activity (kcat/KM) on the cell surface is 4.8fold lower compared with soluble MT1-MMP, with the effect largely manifested in kcat. Deletion of the MT1-MMP cytoplasmic tail enhances cell surface activity, with both kcat and KM values affected, while deletion of the hemopexin-like domain negatively impacts KM and increases kcat. Cell surface localization of MT1-MMP restricts substrate binding and protein-coupled motions (based on changes in both kcat and KM) for catalysis; Homo sapiens [Pahwa 2019]
- the enzyme traffics from the endoplasmic reticulum to the trans-Golgi network (ER 3 trans-Golgi network), where it undergoes processing to its mature form, mobilizes to the cell surface, and expresses type I collagenolytic activity; Mus musculus [Sakr 2018]
- cell membrane; Homo sapiens [Ma 2014]
- cell surface; Homo sapiens, Rattus norvegicus, Danio rerio, Mus musculus [Sato 1999, Seiki 2003, Lee 2007, Kudo 2007, Cao 2008, Schram 2008, Niiya 2009, Kaner 2009, Sathyamoorthy 2015, Pahwa 2019, de Vos 2018, Majkowska 2017, Sakr 2018, Cerofolini 2016]
- cell surface (MT1-MMP forms a homophilic complex required for activity); Homo sapiens [Itoh 2001]
- cell surface (MT1-MMP on cell surface rapidly turns over by auto-degradation or clathrin-dependent internalization. MT1-MMP inactivated by TIMP-2 avoids auto-degradation, and accumulates on the cell surface, overview); Mus musculus, Homo sapiens [Sato 2010]
- cytoplasm; Homo sapiens, Rattus norvegicus [Luo 2001, Manase 2006]
- cytoplasm (short cytoplasmic tail); Homo sapiens [Cao 2004]
- extracellular; Mus musculus, Homo sapiens [Sato 2010, Laudanski 2010, Crispi 2009, Ogata 2014]
- extracellular (the enzyme is secreted); Homo sapiens [Cuadrado 2009]
- extracellular matrix; Homo sapiens, Mus musculus [Decaneto 2015, Feinberg 2016]
- membrane; Homo sapiens, Sus scrofa, Mus musculus, Rattus norvegicus [Annabi 2001, Butler 1998, Koo 2002, Luo 2001, Toth 2002, Toth 2005, Deschamps 2008, Arroyo 2007, Alvarado 2008, Basile 2007, Gioia 2007, Lee 2006, Itoh 2006b, Barbolina 2008, Schram 2008, Itoh 2001, Gioia 2010, Hawinkels 2010, Li 2019, Pahwa 2019, Majkowska 2017, Sakr 2018, Cerofolini 2016]
- membrane (80% of MT1-MMP is sorted to detergent-resistant membrane fractions, only 20% of MT1-MMP from detergent-soluble fraction undergoes intracellular processing to the mature form, which is the sole form responsible for extracellular matrix degredation); Homo sapiens [Mazzone 2004]
- membrane (MMP-1 localizes at membrane structures called lamellipodia and invadopodia); Homo sapiens [Itoh 2006a]
- membrane (a transmembrane endopeptidase); Homo sapiens [Decaneto 2015]
- membrane (membrane-anchored); Mus musculus [Feinberg 2016]
- membrane (membrane-bound); Homo sapiens, Danio rerio [de Vos 2018]
- membrane (membrane-type matrix metalloproteinase 1 is a type I membrane protein); Homo sapiens [Fan 2016]
- membrane (normal localisation); Homo sapiens [Ip 2007]
- membrane (the enzyme is a membrane type 1 protein); Sus scrofa [Deschamps 2008]
- membrane (transmembrane protein); Homo sapiens [Jiang 2001, Seiki 2003, Uekita 2001]
- membrane (transmembrane proteinase); Homo sapiens [Tassone 2015]
- nucleus (abnormal localisation in carcinoma cells); Homo sapiens [Ip 2007]
- perinuclear space (highest amounts); Homo sapiens [Cao 2004]
- plasma membrane; Mus musculus, Homo sapiens, Rattus norvegicus [Sato 2010, Niiya 2009, Kaner 2009, Overland 2015, Ikonomidis 2017, Butler 2017]
- plasma membrane (membrane type-I MMP, like the other five membrane type MMPs, differs from other MMPs in that it has a transmembrane domain that localizes the enzyme to the plasma membrane in addition to the three basic domains that characterize all other MMPs); Homo sapiens, Rattus norvegicus [Chiu 2009]
- plasma membrane (plasma membrane anchor); Homo sapiens [Cao 2004]
- plasma membrane (shedding of membrane-tethered MT1-MMP/MMP-14 from the cell surface); Homo sapiens [Laudanski 2010]
- podosome (of immature dendritic cells. Podosomes are spot-like actin-rich structures formed at the ventral surface of monocytic and haematopoietic cells); Mus musculus [Gawden-Bone 2010]

Source tissue:
- A375 cell; Homo sapiens [Mazzone 2004]
- MMP-14 expression in placental villi of normal pregnancy during the first trimester; Homo sapiens [Bai 2005]
- MT1-MMP is highly expressed in cells with invading capacity, including fibroblasts and invasive cancer cells; Homo sapiens [Majkowska 2017]
- ductal breast cancer patients show 2fold increased serum MMP-14 levels compared to controls; Homo sapiens [Laudanski 2010]
- high levels of cell surface-associated MT1-MMP and CD44 in IS-CD8+ cells; Mus musculus [Savinov 2005]
- mock-transfected control cells; Homo sapiens [Rozanov 2005]
- no enzyme activity in serum of healthy mice; Mus musculus [Zhang 2006]
- not measured when PC-3 cell and bone tissue is cultured together because it is membrane-bound and not secreted into the medium; Homo sapiens [Dong 2005]
- ovarian cancer cell lines DOV13, OVCA429, OVCA433; Homo sapiens [Wu 2004]
- selective cell-dependent MMP secretion; Homo sapiens [Cuadrado 2009]
- stromal cell, adjacent to tumor cell nests; Homo sapiens [Seiki 2003]
- A-375 cell; Homo sapiens [Barbolina 2008]
- A-375.S2 cell; Homo sapiens [Ma 2014]
- A-431 cell; Homo sapiens [Egawa 2006, Woskowicz 2013]
- A-431 cell (epithelial carcinoma cells); Homo sapiens [Niiya 2009]
- adipocyte; Mus musculus [Feinberg 2016]
- adipocyte (of mammary gland); Mus musculus [Feinberg 2016]
- aorta (aortic fibroblasts); Mus musculus [Ikonomidis 2017]
- aorta endothelium; Bos taurus [Nisato 2005]
- aortic endothelial cell; Homo sapiens [Sithu 2007]
- B16-F1 cell (MMP-14 is weakly expressed in B16-F1 cells); Mus musculus [Devy 2009]
- blood vessel; Homo sapiens [Sounni 2010]
- blood vessel (e.g. capillaries in back skin); Mus musculus [Sounni 2010]
- bone; Mus musculus [Seiki 2003]
- bone cancer cell line; Homo sapiens [Dong 2005]
- bone cell line; Homo sapiens [Dong 2005]
- brain (MMP-8 is upregulated in the infarcted tissue compared to healthy control areas); Homo sapiens [Cuadrado 2009]
- brain cancer cell; Homo sapiens [Seiki 2003]
- breast cancer cell; Homo sapiens [Seiki 2003, Laudanski 2010, Majkowska 2017]
- breast cancer cell line; Homo sapiens [Cao 2004]
- breast carcinoma cell; Homo sapiens [Toth 2005, Assent 2015]
- brown fat; Mus musculus [Feinberg 2016]
- BT-474 cell (weakly expressed); Homo sapiens [Devy 2009]
- C32-TG cell; Homo sapiens [Ma 2014]
- carcinoma cell; Mus musculus, Homo sapiens [Sato 2010, Hawinkels 2010, Li 2019]
- carcinoma cell (invading); Homo sapiens [Majkowska 2017]
- cardiofibroblast; Rattus norvegicus [Overland 2015]
- cardiomyocyte; Rattus norvegicus [Overland 2015]
- cartilage; Homo sapiens [Buttner 1998]
- cartilage (articular); Homo sapiens [Buttner 1998]
- cell culture (neonatal cardiac myofibroblasts); Rattus norvegicus [Schram 2008]
- cervical carcinoma cell; Homo sapiens [Seiki 2003]
- chondrosarcoma cell; Homo sapiens [Roderfeld 2000]
- colonic cancer cell; Homo sapiens [Seiki 2003]
- cytotrophoblastic cell (MMP-14 expression at fetomaternal interface of tubal pregnancy during gestational weeks 3-9, MMP-14 increases from distal column cytotrophoblast cells to invasive extravillous cytotrophoblast cells, also detected in villous cytotrophoblast cells, syncytiotrophoblast cells and some villous mesenchyma cells in varying abundance, distribution patterns of MMP-14 in villous cytotrophoblast cells and distal column cytotrophoblast cells in normal pregnancy is almost the same as that in tubal pregnancy); Homo sapiens [Bai 2005]
- dendritic cell; Mus musculus [Gawden-Bone 2010]
- DOV-13 cell; Homo sapiens [Barbolina 2007]
- DU-145 cell; Homo sapiens [Nguyen 2011]
- ECRF cell; Homo sapiens [Hawinkels 2010]
- embryo; Mus musculus, Danio rerio [Seiki 2003, Coyle 2008]

References:
[Buttner 1998] Buttner, F.H.; Hughes, C.E.; Margerie, D.; Lichte, A.; Tschesche, H.; Caterson, B.; Bartnik, E. Membrane type 1 matrix metalloproteinase (MT1-MMP) cleaves the recombinant aggrecan susbtrate rAgg1murt at the æaggrecanase' and the MMP sites. Characterization of MT1-MMP catabolic activities on the interglobular domain of aggrecan (1998), Biochem. J., 333, 159-165.
[Annabi 2001] Annabi, B.; Lachambre, M.P.; Bousquet-Gagnon, N.; Page, M.; Gingras, D.; Beliveau, R. Localization of membrane-type 1 matrix metalloproteinase in caveolae membrane domains (2001), Biochem. J., 353, 547-553.
[Butler 1998] Butler, G.; Butler, M.J.; Atkinson, S.J.; Will, H.; Tamura, T.; van Westrum Steven, S.; Crabbe, T.; Clements, J.; d'Ortho, M.P.; Murphy, G. The TIMP2 membrane type 1 metalloproteinase "receptor" regulates the concentration and efficient activation of progelatinase A. A kinetic study (1998), J. Biol. Chem., 273, 871-880.
[Jiang 2001] Jiang, A.; Lehti, K.; Wang, X.; Weiss, S.J.; Keski-Oja, J.; Pei, D. Regulation of membrane-type matrix metalloproteinase 1 activity by dynamin-mediated endocytosis (2001), Proc. Natl. Acad. Sci. USA, 98, 13693-13698.
[Koo 2002] Koo, H.M.; Kim, J.H.; Hwang, I.K.; Lee, S.J.; Kim, T.H.; Rhee, K.H.; Lee, S.T. Refolding of the catalytic and hinge domains of human MT1-MMP expressed in Escherichia coli and its characterization (2002), Mol. Cell, 13, 118-124.
[Luo 2001] Luo, X.H.; Liao, E.Y. Progesterone differentially regulates the membrane-type matrix metalloproteinase-1 (MT1 -MMP) compartment of proMMP-2 activation in MG-63 cells (2001), Horm. Metab. Res., 33, 383-388.
[Roderfeld 2000] Roderfeld, M.; Buttner, F.H.; Bartnik, E.; Tschesche, H. Expression of human membrane type 1 matrix metalloproteinase in Pichia pastoris (2000), Protein Expr. Purif., 19, 369-374.
[Sato 1999] Sato, T.; Kondo, T.; Seiki, M.; Ito, A. Cell type-specific involvement of furin in membrane type 1 matrix metalloproteinase-mediated progelatinase A activation (1999), Ann. N. Y. Acad. Sci., 878, 713-715.
[Seiki 2003] Seiki, M. Membrane-type 1 matrix metalloproteinase: a key enzyme for tumor invasion (2003), Cancer Lett., 194, 1-11.
[Toth 2002] Toth, M.; Hernandez-Barrantes, S.; Osenkowski, P.; Bernardo, M.M.; Gervasi, D.C.; Shimura, Y.; Meroueh, O.; Kotra, L.P.; Galvez, B.G.; Arroyo, A.G.; Mobashery, S.; Fridman, R. Complex pattern of membrane type 1 matrix metalloproteinase shedding: regulation by autocatalytic cell surface inactivation of active enzyme (2002), J. Biol. Chem., 277, 26340-26350.
[Uekita 2001] Uekita, T.; Itoh, Y.; Yana, I.; Ohno, H.; Seiki, M. Cytoplasmic tail-dependent internalization of membrane-type 1 matrix metalloproteinase is important for its invasion-promoting activity (2001), J. Cell Biol., 155, 1345-1356.
[Dong 2005] Dong, Z.; Bonfil, R.D.; Chinni, S.; Deng, X.; Trindade Filho, J.C.; Bernardo, M.; Vaishampayan, U.; Che, M.; Sloane, B.F.; Sheng, S.; Fridman, R.; Cher, M.L. Matrix metalloproteinase activity and osteoclasts in experimental prostate cancer bone metastasis tissue (2005), Am. J. Pathol., 166, 1173-1186.
[Toth 2005] Toth, M.; Osenkowski, P.; Hesek, D.; Brown, S.; Meroueh, S.; Sakr, W.; Mobashery, S.; Fridman, R. Cleavage at the stem region releases an active ectodomain of the membrane type 1 matrix metalloproteinase (2005), Biochem. J., 387, 497-506.
[Nisato 2005] Nisato, R.E.; Hosseini, G.; Sirrenberg, C.; Butler, G.S.; Crabbe, T.; Docherty, A.J.; Wiesner, M.; Murphy, G.; Overall, C.M.; Goodman, S.L.; Pepper, M.S. Dissecting the role of matrix metalloproteinases (MMP) and integrin alpha(v)beta3 in angiogenesis in vitro: absence of hemopexin C domain bioactivity, but membrane-Type 1-MMP and alpha(v)beta3 are critical (2005), Cancer Res., 65, 9377-9387.
[Rozanov 2005] Rozanov, D.V.; Golubkov, V.S.; Strongin, A.Y. Membrane type-1 matrix metalloproteinase (MT1-MMP) protects malignant cells from tumoricidal activity of re-engineered anthrax lethal toxin (2005), Int. J. Biochem. Cell Biol., 37, 142-154.
[Cao 2004] Cao, J.; Kozarekar, P.; Pavlaki, M.; Chiarelli, C.; Bahou, W.F.; Zucker, S. Distinct roles for the catalytic and hemopexin domains of membrane type 1-matrix metalloproteinase in substrate degradation and cell migration (2004), J. Biol. Chem., 279, 14129-14139.
[Wu 2004] Wu, Y.I.; Munshi, H.G.; Sen, R.; Snipas, S.J.; Salvesen, G.S.; Fridman, R.; Stack, M.S. Glycosylation broadens the substrate profile of membrane type 1 matrix metalloproteinase (2004), J. Biol. Chem., 279, 8278-8289.
[Savinov 2005] Savinov, A.Y.; Rozanov, D.V.; Golubkov, V.S.; Wong, F.S.; Strongin, A.Y. Inhibition of membrane type-1 matrix metalloproteinase by cancer drugs interferes with the homing of diabetogenic T cells into the pancreas (2005), J. Biol. Chem., 280, 27755-27758.
[Mazzone 2004] Mazzone, M.; Baldassarre, M.; Beznoussenko, G.; Giacchetti, G.; Cao, J.; Zucker, S.; Luini, A.; Buccione, R. Intracellular processing and activation of membrane type 1 matrix metalloprotease depends on its partitioning into lipid domains (2004), J. Cell Sci., 117, 6275-6287.
[Manase 2006] Manase, K.; Endo, T.; Chida, M.; Nagasawa, K.; Honnma, H.; Yamazaki, K.; Kitajima, Y.; Goto, T.; Kanaya, M.; Hayashi, T.; Mitaka, T.; Saito, T. Coordinated elevation of membrane type 1-matrix metalloproteinase and matrix metalloproteinase-2 expression in rat uterus during postpartum involution (2006), Reprod. Biol. Endocrinol., 4, 32.
[Bai 2005] Bai, S.X.; Wang, Y.L.; Qin, L.; Xiao, Z.J.; Herva, R.; Piao, Y.S. Dynamic expression of matrix metalloproteinases (MMP-2, -9 and -14) and the tissue inhibitors of MMPs (TIMP-1, -2 and -3) at the implantation site during tubal pregnancy (2005), Reproduction, 129, 103-113.
[Deschamps 2008] Deschamps, A.M.; Zavadzkas, J.; Murphy, R.L.; Koval, C.N.; McLean, J.E.; Jeffords, L.; Saunders, S.M.; Sheats, N.J.; Stroud, R.E.; Spinale, F.G. Interruption of endothelin signaling modifies membrane type 1 matrix metalloproteinase activity during ischemia and reperfusion (2008), Am. J. Physiol. Heart Circ. Physiol., 294, H875-H883.
[Lee 2007] Lee, H.; Sodek, K.L.; Hwang, Q.; Brown, T.J.; Ringuette, M.; Sodek, J. Phagocytosis of collagen by fibroblasts and invasive cancer cells is mediated by MT1-MMP (2007), Biochem. Soc. Trans., 35, 704-706.
[Kudo 2007] Kudo, T.; Takino, T.; Miyamori, H.; Thompson, E.W.; Sato, H. Substrate choice of membrane-type 1 matrix metalloproteinase is dictated by tissue inhibitor of metalloproteinase-2 levels (2007), Cancer Sci., 98, 563-568.
[Arroyo 2007] Arroyo, A.G.; Genis, L.; Gonzalo, P.; Matias-Roman, S.; Pollan, A.; Galvez, B.G. Matrix metalloproteinases: new routes to the use of MT1-MMP as a therapeutic target in angiogenesis-related disease (2007), Curr. Pharm. Des., 13, 1787-1802.
[Alvarado 2008] Alvarado, J.; del Castillo, J.R.; Thomas, L.E. Modulation of membrane type 1 matrix metalloproteinase by LPS and gamma interferon bound to extracellular matrix in intestinal crypt cells (2008), Cytokine, 41, 155-161.
[Coyle 2008] Coyle, R.C.; Latimer, A.; Jessen, J.R. Membrane-type 1 matrix metalloproteinase regulates cell migration during zebrafish gastrulation: Evidence for an interaction with non-canonical Wnt signaling (2008), Exp. Cell Res., 314, 2150-2162.
[Itoh 2006a] Itoh, Y. MT1-MMP: a key regulator of cell migration in tissue (2006), IUBMB Life, 58, 589-596.
[Egawa 2006] Egawa, N.; Koshikawa, N.; Tomari, T.; Nabeshima, K.; Isobe, T.; Seiki, M. Membrane type 1 matrix metalloproteinase (MT1-MMP/MMP-14) cleaves and releases a 22-kDa extracellular matrix metalloproteinase inducer (EMMPRIN) fragment from tumor cells (2006), J. Biol. Chem., 281, 37576-37585.
[Sithu 2007] Sithu, S.D.; English, W.R.; Olson, P.; Krubasik, D.; Baker, A.H.; Murphy, G.; D'Souza, S.E. Membrane-type 1-matrix metalloproteinase regulates intracellular adhesion molecule-1 (ICAM-1)-mediated monocyte transmigration (2007), J. Biol. Chem., 282, 25010-25019.
[Basile 2007] Basile, J.R.; Holmbeck, K.; Bugge, T.H.; Gutkind, J.S. MT1-MMP controls tumor-induced angiogenesis through the release of semaphorin 4D (2007), J. Biol. Chem., 282, 6899-6905.
[Cao 2008] Cao, J.; Chiarelli, C.; Richman, O.; Zarrabi, K.; Kozarekar, P.; Zucker, S. Membrane type 1 matrix metalloproteinase induces epithelial-to-mesenchymal transition in prostate cancer (2008), J. Biol. Chem., 283, 6232-6240.
[Gioia 2007] Gioia, M.; Monaco, S.; Fasciglione, G.F.; Coletti, A.; Modesti, A.; Marini, S.; Coletta, M. Characterization of the mechanisms by which gelatinase A, neutrophil collagenase, and membrane-type metalloproteinase MMP-14 recognize collagen I and enzymatically process the two alpha-chains (2007), J. Mol. Biol., 368, 1101-1113.
[Lee 2006] Lee, H.; Overall, C.M.; McCulloch, C.A.; Sodek, J. A critical role for the membrane-type 1 matrix metalloproteinase in collagen phagocytosis (2006), Mol. Biol. Cell, 17, 4812-4826.
[Itoh 2006b] Itoh, Y.; Ito, N.; Nagase, H.; Evans, R.D.; Bird, S.A.; Seiki, M. Cell surface collagenolysis requires homodimerization of the membrane-bound collagenase MT1-MMP (2006), Mol. Biol. Cell, 17, 5390-5399.
[Ip 2007] Ip, Y.C.; Cheung, S.T.; Fan, S.T. Atypical localization of membrane type 1-matrix metalloproteinase in the nucleus is associated with aggressive features of hepatocellular carcinoma (2007), Mol. Carcinog., 46, 225-230.
[Barbolina 2008] Barbolina, M.V.; Stack, M.S. Membrane type 1-matrix metalloproteinase: substrate diversity in pericellular proteolysis (2008), Semin. Cell Dev. Biol., 19, 24-33.
[Zhang 2006] Zhang, W.; Matrisian, L.M.; Holmbeck, K.; Vick, C.C.; Rosenthal, E.L. Fibroblast-derived MT1-MMP promotes tumor progression in vitro and in vivo (2006), BMC Cancer, 6, 52.
[Barbolina 2007] Barbolina, M.V.; Adley, B.P.; Ariztia, E.V.; Liu, Y.; Stack, M.S. Microenvironmental regulation of membrane type 1 matrix metalloproteinase activity in ovarian carcinoma cells via collagen-induced EGR1 expression (2007), J. Biol. Chem., 282, 4924-4931.
[Schram 2008] Schram, K.; Wong, M.M.; Palanivel, R.; No, E.K.; Dixon, I.M.; Sweeney, G. Increased expression and cell surface localization of MT1-MMP plays a role in stimulation of MMP-2 activity by leptin in neonatal rat cardiac myofibroblasts (2008), J. Mol. Cell. Cardiol., 44, 874-881.
[Devy 2009] Devy, L.; Huang, L.; Naa, L.; Yanamandra, N.; Pieters, H.; Frans, N.; Chang, E.; Tao, Q.; Vanhove, M.; Lejeune, A.; van Gool, R.; Sexton, D.J.; Kuang, G.; Rank, D.; Hogan, S.; Pazmany, C.; Ma, Y.L.; Schoonbroodt, S.; Nixon, A.E.; Ladner, R.C.; Hoet, R.; Henderikx, P.; Tenhoor, C.; Rabbani, S.A.; Valentino, M. Selective inhibition of matrix metalloproteinase-14 blocks tumor growth, invasion, and angiogenesis (2009), Cancer Res., 69, 1517-1526.
[Sato 2010] Sato, H.; Takino, T. Coordinate action of membrane-type matrix metalloproteinase -1 (MT1-MMP) and MMP-2 enhances pericellular proteolysis and invasion (2010), Cancer Sci., 101, 843-847.
[Feng 2010] Feng, M.; Cai, X.J.; Zhang, W.; Liu, X.L.; Chen, L.; Zhang, Y.; Zhang, M.X.; Zhang, M. Interleukin-6 enhances matrix metalloproteinase-14 expression via the RAF-mitogen-activated protein kinase kinase-extracellular signal-regulated kinase 1/2-activator protein-1 pathway (2010), Clin. Exp. Pharmacol. Physiol., 37, 162-166.
[Sounni 2010] Sounni, N.E.; Dehne, K.; van Kempen, L.; Egeblad, M.; Affara, N.I.; Cuevas, I.; Wiesen, J.; Junankar, S.; Korets, L.; Lee, J.; Shen, J.; Morrison, C.J.; Overall, C.M.; Krane, S.M.; Werb, Z.; Boudreau, N.; Coussens, L.M. Stromal regulation of vessel stability by MMP14 and TGFbeta (2010), Dis. Model. Mech., 3, 317-332.
[Laudanski 2010] Laudanski, P.; Swiatecka, J.; Kozlowski, L.; Lesniewska, M.; Wojtukiewicz, M.; Wolczynski, S. Increased serum level of membrane type 1-matrix metalloproteinase (MT1-MMP/MMP-14) in patients with breast cancer (2010), Folia Histochem. Cytobiol., 48, 101-103.
[Niiya 2009] Niiya, D.; Egawa, N.; Sakamoto, T.; Kikkawa, Y.; Shinkawa, T.; Isobe, T.; Koshikawa, N.; Seiki, M. Identification and characterization of Lutheran blood group glycoprotein as a new substrate of membrane-type 1 matrix metalloproteinase 1 (MT1-MMP): a systemic whole cell analysis of MT1-MMP-associating proteins in A431 cells (2009), J. Biol. Chem., 284, 27360-27369.
[Gawden-Bone 2010] Gawden-Bone, C.; Zhou, Z.; King, E.; Prescott, A.; Watts, C.; Lucocq, J. Dendritic cell podosomes are protrusive and invade the extracellular matrix using metalloproteinase MMP-14 (2010), J. Cell Sci., 123, 1427-1437.
[Kaner 2009] Kaner, R.J.; Santiago, F.; Crystal, R.G. Up-regulation of alveolar macrophage matrix metalloproteinases in HIV1(+) smokers with early emphysema (2009), J. Leukoc. Biol., 86, 913-922.
[Chiu 2009] Chiu, H.C.; Lu, Y.T.; Chin, Y.T.; Tu, H.P.; Chiang, C.Y.; Gau, C.H.; Nieh, S.; Fu, E. Cyclosporine A inhibits the expression of membrane type-I matrix metalloproteinase in gingiva (2009), J. Periodontal Res., 44, 338-347.
[Cuadrado 2009] Cuadrado, E.; Rosell, A.; Penalba, A.; Slevin, M.; Alvarez-Sabin, J.; Ortega-Aznar, A.; Montaner, J. Vascular MMP-9/TIMP-2 and neuronal MMP-10 up-regulation in human brain after stroke: a combined laser microdissection and protein array study (2009), J. Proteome Res., 8, 3191-3197.
[Crispi 2009] Crispi, S.; Calogero, R.A.; Santini, M.; Mellone, P.; Vincenzi, B.; Citro, G.; Vicidomini, G.; Fasano, S.; Meccariello, R.; Cobellis, G.; Menegozzo, S.; Pierantoni, R.; Facciolo, F.; Baldi, A.; Menegozzo, M. Global gene expression profiling of human pleural mesotheliomas: identification of matrix metalloproteinase 14 (MMP-14) as potential tumour target (2009), PLoS ONE, 4, e7016.
[Itoh 2001] Itoh, Y.; Takamura, A.; Ito, N.; Maru, Y.; Sato, H.; Suenaga, N.; Aoki, T.; Seiki, M. Homophilic complex formation of MT1-MMP facilitates proMMP-2 activation on the cell surface and promotes tumor cell invasion (2001), EMBO J., 20, 4782-4793.
[Gioia 2010] Gioia, M.; Fasciglione, G.F.; Monaco, S.; Iundusi, R.; Sbardella, D.; Marini, S.; Tarantino, U.; Coletta, M. pH dependence of the enzymatic processing of collagen I by MMP-1 (fibroblast collagenase), MMP-2 (gelatinase A), and MMP-14 ectodomain (2010), J. Biol. Inorg. Chem., 15, 1219-1232.
[Hawinkels 2010] Hawinkels, L.J.; Kuiper, P.; Wiercinska, E.; Verspaget, H.W.; Liu, Z.; Pardali, E.; Sier, C.F.; ten Dijke, P. Matrix metalloproteinase-14 (MT1-MMP)-mediated endoglin shedding inhibits tumor angiogenesis (2010), Cancer Res., 70, 4141-4150.
[Koshikawa 2010] Koshikawa, N.; Mizushima, H.; Minegishi, T.; Iwamoto, R.; Mekada, E.; Seiki, M. Membrane type 1-matrix metalloproteinase cleaves off the NH2-terminal portion of heparin-binding epidermal growth factor and converts it into a heparin-independent growth factor (2010), Cancer Res., 70, 6093-6103.
[Shields 2011] Shields, M.A.; Dangi-Garimella, S.; Krantz, S.B.; Bentrem, D.J.; Munshi, H.G. Pancreatic cancer cells respond to type I collagen by inducing Snail expression to promote membrane type 1 matrix metalloproteinase-dependent collagen invasion (2011), J. Biol. Chem., 286, 10495-10504.
[Nguyen 2011] Nguyen, H.L.; Zucker, S.; Zarrabi, K.; Kadam, P.; Schmidt, C.; Cao, J. Oxidative stress and prostate cancer progression are elicited by membrane-type 1 matrix metalloproteinase (2011), Mol. Cancer Res., 9, 1305-1318.
[Ogata 2014] Ogata, H.; Decaneto, E.; Grossman, M.; Havenith, M.; Sagi, I.; Lubitz, W.; Knipp, M. Crystallization and preliminary X-ray crystallographic analysis of the catalytic domain of membrane type 1 matrix metalloproteinase (2014), Acta Crystallogr. Sect. F, 70, 232-235.
[Yang 2013] Yang, C.; Zhu, L.; Xu, X.; Ning, T.; Ye, J.; Liu, L. Membrane type 1 matrix metalloproteinase induces an epithelial to mesenchymal transition and cancer stem cell-like properties in SCC9 cells (2013), BMC Cancer, 13, 171.
[Domoto 2012] Domoto, T.; Takino, T.; Guo, L.; Sato, H. Cleavage of hepatocyte growth factor activator inhibitor-1 by membrane-type MMP-1 activates matriptase (2012), Cancer Sci., 103, 448-454.
[Woskowicz 2013] Woskowicz, A.M.; Weaver, S.A.; Shitomi, Y.; Ito, N.; Itoh, Y. MT-LOOP-dependent localization of membrane type I matrix metalloproteinase (MT1-MMP) to the cell adhesion complexes promotes cancer cell invasion (2013), J. Biol. Chem., 288, 35126-35137.
[Ma 2014] Ma, J.; Tang, X.; Wong, P.; Jacobs, B.; Borden, E.C.; Bedogni, B. Noncanonical activation of Notch1 protein by membrane type 1 matrix metalloproteinase (MT1-MMP) controls melanoma cell proliferation (2014), J. Biol. Chem., 289, 8442-8449.
[Tassone 2015] Tassone, E.; Valacca, C.; Mignatti, P. Membrane-type 1 matrix metalloproteinase downregulates fibroblast growth factor-2 binding to the cell surface and intracellular signaling (2015), J. Cell. Physiol., 230, 366-377.
[Sathyamoorthy 2015] Sathyamoorthy, T.; Tezera, L.B.; Walker, N.F.; Brilha, S.; Saraiva, L.; Mauri, F.A.; Wilkinson, R.J.; Friedland, J.S.; Elkington, P.T. Membrane type 1 matrix metalloproteinase regulates monocyte migration and collagen destruction in tuberculosis (2015), J. Immunol., 195, 882-889.
[Assent 2015] Assent, D.; Bourgot, I.; Hennuy, B.; Geurts, P.; Noël, A.; Foidart, J.; Maquoi, E. A Membrane-type-1 matrix metalloproteinase (MT1-MMP) - discoidin domain receptor 1 axis regulates collagen-induced apoptosis in breast cancer cells (2015), PLoS ONE, 10, e116006.
[Li 2019] Li, X.; Ma, Z.; Wang, H.; Ren, L.; Zhang, D.; Liang, W.; Zhang, G.; Zhang, J.; Yu, D.; Fang, X. Screening, identification, and characterization of an affinity peptide specific to MT1-MMP and its application in tumor imaging (2019), Bioconjug. Chem., 30, 1507-1517 .
[Decaneto 2015] Decaneto, E.; Suladze, S.; Rosin, C.; Havenith, M.; Lubitz, W.; Winter, R. Pressure and temperature effects on the activity and structure of the catalytic domain of human MT1-MMP (2015), Biophys. J., 109, 2371-2381 .
[Pahwa 2019] Pahwa, S.; Bhowmick, M.; Amar, S.; Cao, J.; Strongin, A.Y.; Fridman, R.; Weiss, S.J.; Fields, G.B. Characterization and regulation of MT1-MMP cell surface-associated activity (2019), Chem. Biol. Drug Des., 93, 1251-1264 .
[Feinberg 2016] Feinberg, T.Y.; Rowe, R.G.; Saunders, T.L.; Weiss, S.J. Functional roles of MMP14 and MMP15 in early postnatal mammary gland development (2016), Development, 143, 3956-3968 .
[de Vos 2018] de Vos, I.J.; Tao, E.Y.; Ming Ong, S.L.; Goggi, J.L.; Scerri, T.; Wilson, G.R.; Low, C.G.M.; Wong, A.S.W.; Grussu, D.; Stegmann, A.P.A.; van Geel, M.; Janssen, R.; Amor, D.J.; Bahlo, M.; Dunn, N.R.; Carney, T.J.; Lockhart, P.J.; Coull, B.J.; van Steensel, M.A.M. Functional analysis of a hypomorphic allele shows that MMP14 catalytic activity is the prime determinant of the Winchester syndrome phenotype (2018), Hum. Mol. Genet., 27, 2775-2788 .
[Majali-Martinez 2017] Majali-Martinez, A.; Velicky, P.; Pollheimer, J.; Knoefler, M.; Yung, H.W.; Burton, G.J.; Tabrizi-Wizsy, N.G.; Lang, U.; Hiden, U.; Desoye, G.; Dieber-Rotheneder, M. Endothelin-1 down-regulates matrix metalloproteinase 14 and 15 expression in human first trimester trophoblasts via endothelin receptor type B (2017), Hum. Reprod., 32, 46-54 .
[Fan 2016] Fan, L.; Liu, L.; Zhu, C.; Zhu, Q.; Lu, S.; Liu, P. MT1-MMP inhibits the activity of Bst-2 via their cytoplasmic domains dependent interaction (2016), Int. J. Mol. Sci., 17, 818 .
[Overland 2015] Overland, A.C.; Insel, P.A. Heterotrimeric G proteins directly regulate MMP14/membrane type-1 matrix metalloprotease. A novel mechanism for GPCR-EGFR transactivation (2015), J. Biol. Chem., 290, 9941-9947 .
[Majkowska 2017] Majkowska, I.; Shitomi, Y.; Ito, N.; Gray, N.S.; Itoh, Y. Discoidin domain receptor 2 mediates collagen-induced activation of membrane-type 1 matrix metalloproteinase in human fibroblasts (2017), J. Biol. Chem., 292, 6633-6643 .
[Sakr 2018] Sakr, M.; Li, X.-Y.; Sabeh, F.; Feinberg, T.Y.; Tesmer, J.J.G.; Tang, Y.; Weiss, S.J. Tracking the Cartoon mouse phenotype hemopexin domain-dependent regulation of MT1-MMP pericellular collagenolytic activity (2018), J. Biol. Chem., 293, 8113-8127 .
[Ikonomidis 2017] Ikonomidis, J.S.; Nadeau, E.K.; Akerman, A.W.; Stroud, R.E ; Mukherjee, R.; Jones, J.A. Regulation of membrane type-1 matrix metalloproteinase activity and intracellular localization in clinical thoracic aortic aneurysms (2017), J. Thorac. Cardiovasc. Surg., 153, 537-546 .
[Butler 2017] Butler, G.S.; Connor, A.R.; Sounni, N. E.; Eckhard, U.; Morrison, C.J.; Noel, A.; Overall, C.M. Degradomic and yeast 2-hybrid inactive catalytic domain substrate trapping identifies new membrane-type 1 matrix metalloproteinase (MMP14) substrates CCN3 (Nov) and CCN5 (WISP2) (2017), Matrix Biol., 59, 23-38 .
[Cerofolini 2016] Cerofolini, L.; Amar, S.; Lauer, J.L.; Martelli, T.; Fragai, M.; Luchinat, C.; Fields, G.B. Bilayer membrane modulation of membrane type 1 matrix metalloproteinase (MT1-MMP) structure and proteolytic activity (2016), Sci. Rep., 6, 29511 .